One subsystem of Kim2021 - Development of a Genome-Scale Metabolic Model and Phenome Analysis of the Probiotic Escherichia coli Strain Nissle 1917 (BioModels BIOMD0000001062), a genome-scale metabolic model of Escherichia coli: 5 reactions and 7 genes.
The model assigns no subsystems; reactions are grouped by the KEGG pathway of their KEGG reaction, so a group may be only a fragment of its pathway.

reaction | equation | compartment | EC | gene rule | PMID
Alcohol dehydrogenase (glycerol) | D-Glyceraldehyde + H+ + NADH <-> Glycerol + NAD+ | cytosol | 1.1.1.72, 1.1.1.21 | adhP or adhE | -
Glycerol kinase | Glycerol + ATP -> Glycerol 3-phosphate + ADP + H+ | cytosol | 2.7.1.30 | glpK | -
Glycerol-3-phosphatase | Glycerol 3-phosphate + H2O -> Glycerol + Phosphate | cytosol | 3.1.3.2, 3.1.3.21 | ybiV or umpH | -
Glycerol dehydrogenase | Glycerol + NAD+ -> Dihydroxyacetone + H+ + NADH | cytosol | 1.1.1.6 | gldA | -
Glycerate kinase | ATP + (R)-Glycerate -> 3-Phospho-D-glycerate + ADP + H+ | cytosol | 2.7.1.31 | glxK | -

Genes: glpK, ybiV, umpH, adhP, adhE, gldA, glxK

Subsystem: Glycerolipid metabolism